MNXR192367: 1-aminocyclopropane-1-carboxylate oxygenase (ethylene-forming)

Reaction: L-dehydroascorbic acid + CO2 + hydrogen cyanide + ethene + 2 H2O = 1-aminocyclopropane-1-carboxylate + H(+) + L-ascorbate + O2
Mass and charge balanced.
Compounds:
- L-dehydroascorbic acid (MNXM1108062; chebi:27956), C6H6O6, charge 0, SMILES O=C1O[C@H]([C@@H](O)CO)C(=O)C1=O
- CO2 (MNXM13; chebi:16526), CO2, charge 0, SMILES O=C=O
- hydrogen cyanide (MNXM727657; chebi:18407), CHN, charge 0, SMILES [H]C#N
- ethene (MNXM740127; chebi:18153), C2H4, charge 0, SMILES C=C
- H2O (WATER; mnx:WATER), H2O, charge 0, SMILES [H]O[H]
- 1-aminocyclopropane-1-carboxylate (MNXM1128; chebi:58360), C4H7NO2, charge 0, SMILES [NH3+]C1(C(=O)[O-])CC1
- H(+) (MNXM1; mnx:PROTON), H, charge 1, SMILES [H+]
- L-ascorbate (MNXM727871; chebi:38290), C6H7O6, charge -1, SMILES O=C1O[C@H]([C@@H](O)CO)C([O-])=C1O
- O2 (MNXM735438; chebi:15379), O2, charge 0, SMILES O=O
EC numbers: 1.14.17.4 (aminocyclopropanecarboxylate oxidase)

The same reaction in each source database:
- ModelSEED rxn04992 (1-aminocyclopropane-1-carboxylate oxygenase (ethylene-forming); ACC oxidase; R07214; aminocyclopropanecarboxylate oxidase; ethylene-forming enzyme): O2 + L-Ascorbate + H+ + 1-Aminocyclopropane-1-carboxylate = 2 H2O + CO2 + HCN + Dehydroascorbate + Ethylene
- ModelSEED rxn19682 (aminocyclopropanecarboxylate oxidase; 1-aminocyclopropane-1-carboxylate oxygenase (ethylene-forming); ACC oxidase; ETHYL-RXN.c; ethylene-forming enzyme): O2 + L-Ascorbate + H+ + 1-Aminocyclopropane-1-carboxylate = 2 H2O + CO2 + HCN + Dehydroascorbate + Ethylene
- ModelSEED rxn38096 (ETHYL-RXN.g; 1-aminocyclopropane-1-carboxylate oxygenase (ethylene-forming); ACC oxidase; aminocyclopropanecarboxylate oxidase; ethylene-forming enzyme): O2 + L-Ascorbate + H+ + 1-Aminocyclopropane-1-carboxylate = 2 H2O + CO2 + HCN + Dehydroascorbate + Ethylene
